Biological Factors
Macaca mulatta, Comparative Toxicogenomics Database, MeSH D001685

Biological Factors results in increased expression of mRNA:
- CCL26, CCR3 (PMID 21945493)

Biological Factors results in increased expression of protein:
- CCL26 (PMID 21945493)

Interactions in context:
- Biological Factors promotes the reaction [Ozone results in increased expression of CCL1 protein] (PMID 21945493)
- [Ozone co-treated with Biological Factors] results in increased expression of CCL24 mRNA (PMID 21945493)
- [Ozone co-treated with Biological Factors] results in increased expression of CCL24 protein (PMID 21945493)
- [Ozone co-treated with Biological Factors] results in increased expression of CCL26 protein (PMID 21945493)
- Ozone inhibits the reaction [Biological Factors results in increased expression of CCL26 mRNA] (PMID 21945493)
- Biological Factors promotes the reaction [Ozone results in increased expression of CCR3 mRNA] (PMID 21945493)
- Ozone promotes the reaction [Biological Factors results in increased expression of CCR3 mRNA] (PMID 21945493)
